Pathway figure: Nuclear events in the ethylene gas signaling pathway
Paper: Nuclear events in ethylene signaling: a transcriptional cascade mediated by ETHYLENE-INSENSITIVE3 and ETHYLENE-RESPONSE-FACTOR1. Roberto Solano, et al. Genes Dev. 1998 Dec 1;12(23):3703-3714. PMC317251, F8

Caption: Nuclear events in the ethylene gas signaling pathway. Model depicts the transcriptional regulatory cascade that mediates ethylene responses. Binding of ethylene (C2H4) to membrane receptors activates EIN3, and most likely EIL1 and EIL2, through a signaling cascade described elsewhere (). EIN3 directs the expression of ERF1 and other primary target genes by binding directly, as a dimer to the E4-like PERE present in their promoters. ERF1 and probably other EREBPs bind to the GCC box (SERE) and activate the expression of secondary ethylene response genes such as basic-chitinase and defensin (PDF1.2). Although we favor this simple model, the results presented in this work do not exclude other more complicated models that may involve the existence of an intermediate between EIN3 and ERF1 or the existence of EIN3-interacting proteins that modulate EIN3 activity.
